TESK2 (Homo sapiens): relations recorded in HumanCyc
Pathway Commons derived these pairs by rule from the database's reactions. Any PMIDs belong to those reactions, and may not test the pair.

TESK2 catalyses a step that follows the step catalysed by OGA [PMID 11788610].
TESK2 controls consumption of Protein serine.